Pathways for pathophysiology of Glucose 6-phosphate dehydrogenase deficiency
Current Investigations on Clinical Pharmacology and Therapeutics of Glucose-6-Phosphate Dehydrogenase Deficiency. Kaitlyn Ryan, et al. Pharmacol Ther. ;222:107788-107788. PMC8122012, F1

The metabolic pathways associated with glucose 6-phosphate dehydrogenase (G6PD) are illustrated in an erythrocyte (red) and a nucleated cell in tissue. The NADPH provides high energy electrons for antioxidant defense (in erythrocytes and other cells), reductive biosynthesis (in most nucleated cells), Cytochrome P450 mediated metabolism of drugs and xenobiotics (predominantly in hepatocytes), and NADPH oxidase function for generation of superoxides (phagocytic cells). In erythrocytes, the G6PD mediated oxidative Pentose phosphate pathway (PPP) is the sole source of NADPH. In other cells, cytosolic NADP-dependent malate dehydrogenase and isocitrate dehydrogenase can also recycle NADP to NADPH and may partly compensate G6PD function. However, the PPP is uniquely required in these cells to maintain a normal NADPH/NADP ratio so G6PD deficiency may have broad pathophysiological consequences ().
